# IL-18 receptor-IL-18 complex

Organism: Homo sapiens
Source: CORUM
Cell line: in vitro (Sf9 cells)
Purification: molecular sieving; x-ray crystallography
Reference: PMID 25286938

Subunits (3):
- IL18 (interleukin 18): Interleukin-18
- IL18R1 (interleukin 18 receptor 1): Interleukin-18 receptor 1
- IL18RAP (interleukin 18 receptor accessory protein): Interleukin-18 receptor accessory protein

Synonyms: Interleukin-18 alpha/beta receptor-interleukin-18 complex; IL-18-IL-18Ralpha-IL-18Rbeta complex; IL18-IL18R1-IL18RAP complex
Functions: adaptive immune response; cytokine-mediated signaling pathway; interleukin-18-mediated signaling pathway; innate immune response; regulation of inflammatory response
Disease: IL-18 contributes to the pathogenesis of autoimmune/autoinflammatory and allergic diseases.
